Anileridine Drug Metabolism Action Pathway (SMP0143346)

Organism: Homo sapiens
Category: Metabolite Pathway / Drug Action

Compounds and other labels in the diagram
Anileridine